Glyoxylate and dicarboxylate metabolism in Crypthecodinium cohnii
Subsystem of Berzins2022 - Crypthecodinium cohnii medium scale model (BioModels MODEL2112300001), a genome-scale metabolic model of Crypthecodinium cohnii. It holds 14 reactions.

1. Citrate synthase (CSm), EC 2.3.3.1, 2.3.3.3, 2.3.3.16
   Citrate + CoA ⇌ Acetyl-CoA + H2O + Oxaloacetate  (mitochondrion)
   Note: Included by getKEGGModelForOrganism (using HMMs)

2. Malate dehydrogenase  mitochondrial (MDHm), EC 1.1.1.37, 1.1.1.299
   (S)-Malate + NAD+ ⇌ H+ + NADH + Oxaloacetate  (mitochondrion)
   Note: Included by getKEGGModelForOrganism (using HMMs)

3. Aconitase (half-reaction B, Isocitrate hydro-lyase) (ACONTb), EC 4.2.1.3
   Isocitrate ⇌ cis-Aconitate + H2O  (mitochondrion)
   Note: Included by getKEGGModelForOrganism (using HMMs)

4. Aconitase (half-reaction A, Citrate hydro-lyase) (ACONTa), EC 4.2.1.3
   Citrate ⇌ cis-Aconitate + H2O  (mitochondrion)
   Note: Included by getKEGGModelForOrganism (using HMMs)

5. Malate dehydrogenase (MDH), EC 1.1.1.37, 1.1.1.299
   NAD+ + (S)-Malate ⇌ NADH + Oxaloacetate + H+  (cytoplasm)
   Note: Included by getKEGGModelForOrganism (using HMMs)

6. Acetyl CoA synthetase (ACSm), EC 6.2.1.1
   Acetate + ATP + CoA → Acetyl-CoA + AMP + Diphosphate  (mitochondrion)
   Note: Included by getKEGGModelForOrganism (using HMMs)

7. Acetyl-CoA synthetase (ACS), EC 6.2.1.1
   ATP + CoA + Acetate → Diphosphate + AMP + Acetyl-CoA  (cytoplasm)
   Note: Included by getKEGGModelForOrganism (using HMMs)

8. Isocitrate lyase (ICL), EC 4.1.3.1
   Isocitrate ⇌ Succinate + Glyoxylate  (cytoplasm)
   Note: Included by getKEGGModelForOrganism (using HMMs)

9. Glycolate dehydrogenase (NAD) (GLYCLTDx), EC 1.1.1.26, 1.1.1.29
   NAD+ + Glycolate ⇌ NADH + Glyoxylate + H+  (cytoplasm)
   Note: Included by getKEGGModelForOrganism (using HMMs)

10. N-Formyl-L-aspartate amidohydrolase (R00526), EC 3.5.1.8, 3.5.1.15
   H2O + N-Formyl-L-aspartate ⇌ L-Aspartate + Formate  (cytoplasm)
   Note: Included by getKEGGModelForOrganism (using HMMs)

11. Formate dehydrogenase (FDH), EC 1.17.1.9
   NAD+ + Formate ⇌ NADH + CO2 + H+  (cytoplasm)
   Note: Included by getKEGGModelForOrganism (using HMMs)

12. Hydroxypyruvate reductase (NADPH) (HPYRRy), EC 1.1.1.79, 1.1.1.81
   NADP+ + D-Glycerate ⇌ NADPH + H+ + Hydroxypyruvate  (cytoplasm)
   Note: Included by getKEGGModelForOrganism (using HMMs)

13. Glycine Cleavage System (GLYCL), EC 1.4.4.2, 1.8.1.4, 2.1.2.10
   NAD+ + Glycine + Tetrahydrofolate ⇌ NADH + CO2 + Ammonia + H+ + 5,10-Methylenetetrahydrofolate  (cytoplasm)
   Note: Included by getKEGGModelForOrganism (using HMMs)

14. 5,10-Methylenetetrahydrofolate:glycine hydroxymethyltransferase (GHMT2r), EC 2.1.2.1
   H2O + Glycine + 5,10-Methylenetetrahydrofolate ⇌ L-Serine + Tetrahydrofolate  (cytoplasm)
   Note: Included by getKEGGModelForOrganism (using HMMs)